Regulon: NorR regulon
Species: Citrobacter koseri ATCC BAA-895
Database: RegPrecise 3
Biological process: Nitrosative stress response
Effector: Nitric oxide
Regulator family: Fis
Regulator locus tag: CKO_04063
Regulog: NorR - Enterobacteriales
Regulator type: Transcription factor
Regulation mode: activator (repressor)
Size: 3 genes in 2 operons
Method: comparative genomics reconstruction; positions are relative to the first gene's start codon

Regulated operons:
- norV-norW. Sites: CATTGTCATTTTGACAATT at -178 (score 6.1); TAGTGTCATATTGACAATT at -157 (score 5.6). Genes: norV (CKO_04064): Anaerobic nitric oxide reductase flavorubredoxin; norW (CKO_04065): Nitric oxide reductase FlRd-NAD(+) reductase (EC 1.18.1.-).
- norR. Sites: AATTGTCAATATGACACTA at -48 (score 5.9); AATTGTCAAAATGACAATG at -27 (score 6.2). Genes: norR (CKO_04063): anaerobic nitric oxide reductase transcription regulator, Fis family.
